# Integral membrane Glycosyltransferase family 39 (GT39)
Organism: Homo sapiens
Source: TCDB, family

Members (10):
- DAD1, DDOST, MAGT1, OST4, RPN1, RPN2, STT3A, STT3B, TMEM258, TUSC3